Reaction: (-)-bursehernin,[reduced NADPH---hemoprotein reductase]:oxygen oxidoreductase (5'-hydroxylating)
KEGG reaction R11211

## Equation
Bursehernin + [Reduced NADPH---hemoprotein reductase] + Oxygen <=> (-)-5'-Demethylyatein + [Oxidized NADPH---hemoprotein reductase] + H2O

## Compounds
* H2O (C00001, H2O)
* Oxygen (C00007, O2)
* [Reduced NADPH---hemoprotein reductase] (C03024)
* [Oxidized NADPH---hemoprotein reductase] (C03161)
* Bursehernin (C21183, C21H22O6)
* (-)-5'-Demethylyatein (C21184, C21H22O7)

## Substrate-product pairs
* Bursehernin / (-)-5'-Demethylyatein (RC00046)

## Pathways
* Biosynthesis of various plant secondary metabolites (map00999)
* Metabolic pathways (map01100)
* Biosynthesis of secondary metabolites (map01110)

## Modules
* Podophyllotoxin biosynthesis, coniferyl alcohol => podophyllotoxin (M00902)

## Enzymes
* bursehernin 5'-monooxygenase (EC 1.14.14.131)
* Transferred to (EC 1.14.13.213)

## Orthologs
* bursehernin 5'-monooxygenase (CYP71CU1, K21205)

## Cross-references
* RHEA: 49031
